2-Oxo-1,2-dihydroquinoline-4-carboxylate
KEGG compound C16715

Properties
- Formula: C10H7NO3
- Exact mass: 189.0426
- Mol weight: 189.17

Reactions
- 4-Quinolinecarboxylic acid + Acceptor + H2O <=> 2-Oxo-1,2-dihydroquinoline-4-carboxylate + Reduced acceptor (R05183, EC 1.3.99.19)

Cross-references
- PubChem: 96023239
- ChEBI: 52045
- NIKKAJI: J28.307J
